Ortholog: 26S proteasome regulatory subunit N1
KEGG ortholog K03028
Symbol: PSMD2, RPN1

Pathways:
  Proteasome (map03050)
  Alzheimer disease (map05010)
  Parkinson disease (map05012)
  Amyotrophic lateral sclerosis (map05014)
  Huntington disease (map05016)
  Spinocerebellar ataxia (map05017)
  Prion disease (map05020)
  Pathways of neurodegeneration - multiple diseases (map05022)
  Epstein-Barr virus infection (map05169)

Functional classification:
  KEGG Orthology (KO) > Brite Hierarchies > Protein families: genetic information processing > Proteasome
  Proteasome > Eukaryotic proteasome > Regulatory particles > PA700 (19S proteasome) > non-ATPase subunits

Genes in model organisms:
  Homo sapiens (human): PSMD2
  Mus musculus (house mouse): Psmd2
  Drosophila melanogaster (fruit fly): Rpn1
  Caenorhabditis elegans (nematode): rpn-1
  Saccharomyces cerevisiae (budding yeast): RPN1
  Arabidopsis thaliana (thale cress): RPN1A, RPN1B
  Rattus norvegicus (rat): Psmd2
  Danio rerio (zebrafish): psmd2
  Schizosaccharomyces pombe (fission yeast): mts4
  Oryza sativa japonica (Japanese rice): 4328287, 4341960, 4346741

References:
  Tsurumi C et al. cDNA cloning and functional analysis of the p97 subunit of the 26S proteasome, a polypeptide identical to the type-1 tumor-necrosis-factor-receptor-associated protein-2/55.11. Eur J Biochem 239:912-21 (1996) PMID:8774743
  Glickman MH et al. The regulatory particle of the Saccharomyces cerevisiae proteasome. Mol Cell Biol 18:3149-62 (1998) PMID:9584156
